1-Pentanol (cpd16586) in ModelSEED biochemistry

formula C5H12O, charge 0, mass 88.0; SMILES CCCCCO; InChIKey AMQJEAYHLZJPGS-UHFFFAOYSA-N

Synonyms: n-pentanol; n-pentyl-alcohol; pentan-1-ol; pentanol; pentyl-alcohol

KEGG C16834; MetaCyc PENTANOL

Formed in:
- H2O + Capecitabine => CO2 + 5'-Deoxy-5-fluorocytidine + 1-Pentanol (rxn12023, EC 3.1.1.1)
- NADH + O2 + H+ + n-pentane => H2O + NAD + 1-Pentanol (rxn47524)
Consumed in:
- NADP + 1-Pentanol <=> NADPH + 3 H+ + (E)-2-penten-1-al (rxn35984, EC 1.1.1.71)
- NAD + 1-Pentanol <=> NADH + 3 H+ + (E)-2-penten-1-al (rxn35985, EC 1.1.1.71)
- NADP + 1-Pentanol <=> NADPH + H+ + pentanal (rxn36312, EC 1.1.1.71)
- NAD + 1-Pentanol <=> NADH + H+ + pentanal (rxn36313, EC 1.1.1.71)